Reaction: adenosine 3',5'-bisphosphate (MNXM1103458) + 2-acetamidofluorene N-sulfate (MNXM3157) = 3'-phosphoadenylyl sulfate (MNXM1104555) + N-hydroxy-2-acetamidofluorene (MNXM1437)
Mass and charge balanced.
Compounds:
- adenosine 3',5'-bisphosphate (MNXM1103458; chebi:58343), C10H11N5O10P2, charge -4, SMILES NC1=NC=NC2=C1N=CN2[C@@H]1O[C@H](COP(=O)([O-])[O-])[C@@H](OP(=O)([O-])[O-])[C@H]1O
- 2-acetamidofluorene N-sulfate (MNXM3157; chebi:35424), C15H13NO5S, charge 0, SMILES CC(=O)N(OS(=O)(=O)O)C1=CC2=C(C=C1)C1=CC=CC=C1C2
- 3'-phosphoadenylyl sulfate (MNXM1104555; chebi:58339), C10H11N5O13P2S, charge -4, SMILES NC1=NC=NC2=C1N=CN2[C@@H]1O[C@H](COP(=O)([O-])OS(=O)(=O)[O-])[C@@H](OP(=O)([O-])[O-])[C@H]1O
- N-hydroxy-2-acetamidofluorene (MNXM1437; chebi:17931), C15H13NO2, charge 0, SMILES CC(=O)N(O)C1=CC=C2C(=C1)CC1=C2C=CC=C1

The same reaction in each source database:
- SABIO-RK: 3'-Phosphoadenylyl sulfate + N-Hydroxy-2-acetamidofluorene = Adenosine 3',5'-bisphosphate + 2-Acetamidofluorene N-sulfate

Names: aryl sulfotransferase
EC numbers: 2.8.2.1 (aryl sulfotransferase)
Source identifiers: SABIO-RK 15906
MetaNetX MNXR195269
